A drug

[Properties]
* Formula: (C7H5O3. C5H14NO)2. SO4. 4H2O. Mg
* Exact mass: 674.2418
* Mol weight: 675.00

[Efficacy]
* Analgesic, Anti-inflammatory, Antipyretic

[Class]
* Anti-inflammatory
* DG01504  Nonsteroidal anti-inflammatory drug (NSAID)
* DG01909  Anti-inflammatory drug, salicylic acid derivatives

Name of this drug: Salcolex (USAN)
KEGG drug D05788
Also called: Salcolex tetrahydrate

[Classification]
* Drug groups > Anti-inflammatory > DG01504  Nonsteroidal anti-inflammatory drug (NSAID) > DG01909  Anti-inflammatory drug, salicylic acid derivatives

[Cross-references]
* CAS: 28038-04-2
* PubChem: 47207449
* LigandBox: D05788
